cis-2,3-dihydrobiphenyl-2,3-diol/cis-2,3-dihydrodiol-DDE dehydrogenase
KEGG ortholog K22676
Symbol: bphB
EC: 1.3.1.-

Reactions catalysed
- cis-3-[2,2-Dichloro-1-(4-chlorophenyl)vinyl]-6-chlorocyclohexa-3,5-diene-1,2-diol + NAD+ <=> 1,1-Dichloro-2-(dihydroxy-4'-chlorophenyl)-2-(4'-chlorophenyl)ethylene + NADH + H+ (R12025)

Pathways
- Dioxin degradation (map00621)
- Metabolic pathways (map01100)
- Microbial metabolism in diverse environments (map01120)
- Degradation of aromatic compounds (map01220)

Cross-references
- COG: COG1028

References
- Nguyen PA et al. Gene cluster and regulation system for 1,1-dichloro-2,2-bis(4-chlorophenyl)ethylene (DDE) degradation in Janibacter sp.  TYM3221. J Biosci Bioeng 116:91-100 (2013) doi:10.1016/j.jbiosc.2013.01.007
